CLPP: pathway-derived functional interactions
Reactome functional interaction network. Organism: Homo sapiens.

CLPP is functionally linked, without direction, to [same complex, shared input] ACAD8, ACAT1, ACO2, ACOT2, ALAS1, ALDH1B1, ALDH2, ARG2, ATP5F1A, ATP5F1B, BDH1, CS, DLD, ECH1, ECI1, FECH, FH, HADH, HSPA9, HSPD1, IDH2, IDH3A, MDH2, ME2, NDUFS1, NDUFS3, OGDH, OXCT1, OXSM, PDHA1, PDHB, PDK1, SSBP1, SUCLG2, TFAM.
CLPP is functionally linked, without direction, to [same complex] CLPX.